# Cytochrome d ubiquinol oxidase subunit 2 (cydB, b0734, UniProt P0ABK2); also called Cytochrome bd-I oxidase subunit II, Cytochrome d ubiquinol oxidase subunit II

Organism: Escherichia coli K-12 MG1655
EC: 7.1.1.7
Location: Cell inner membrane; Multi-pass membrane protein
General function: Involved in oxidation-reduction process
Specific function: Cytochrome d terminal oxidase complex is the component of the aerobic respiratory chain of E.coli that predominates when cells are grown at low aeration

## Reactions
Oxygen + 4 Hydrogen ion + Electron => 2 Water

## Pathways
Oxidative phosphorylation (PW000919); pyruvate to cytochrome bd terminal oxidase electron transfer (PW002087)

## Metabolites
Hydrogen ion; Oxygen; Ubiquinol-1; Ubiquinol-8; Ubiquinone-1; Ubiquinone-8; Water

## Gene Ontology
Component: cell part; membrane
Process: metabolic process; oxidation reduction

## References
PMID 9278503, PMID 15919996, PMID 3138232, PMID 2843510, PMID 16738553, PMID 8905232, PMID 16079137